EC 2.7.10.2: non-specific protein-tyrosine kinase (BRENDA) (part 9 of 31)

Substrates and products (continued):
- ATP + Cbp -> ? + ADP (murine Csk binding protein, Cbp, amino acids 74-474, substrate used in kinase activity assay); Mus musculus [Williams 2009]
- ATP + cdc2 -> ADP + phosphorylated cdc2; Drosophila melanogaster [Campbell 1995]
- ATP + cdc2 -> ADP + phosphorylated cdc2 (phosphorylated exclusively on Y15); Xenopus laevis [Mueller 1995]
- ATP + cdc2(6-20) peptide -> ? (i.e. KVEKIGEGTYGVVYK, substrate of Src family kinases); Homo sapiens [Chong 2006]
- ATP + chromosome 20 open reading frame 77 -> ?; Homo sapiens [Amanchy 2008]
- ATP + cleavage and polyadenylation specific factor 5 -> ?; Homo sapiens [Amanchy 2008]
- ATP + cofilin -> ADP + phosphorylated cofilin (phosphorylation specifically at Ser-3); Rattus norvegicus, Homo sapiens [Toshima 2001]
- ATP + cortactin -> ?; Homo sapiens [Amanchy 2008]
- ATP + cyclin-associated cyclin-dependent kinase -> ADP + phosphorylated cyclin-associated cyclin-dependent kinase (phosphorylated on Y15); Homo sapiens [Watanabe 1995]
- ATP + EAIYAAPFAKKKG -> ADP + EAI-pY-AAPFAKKKG; Monosiga brevicollis [Aleem 2015]
- ATP + EEEEY -> ADP + EEEE(phospho)Y; Homo sapiens [Kemble 2006, Lee 2006]
- ATP + EEEEYIQ[dP]-8-hydroxy-5-(N,N-dimethylsulfonamido)-2-methylquinoline-G -> ADP + EEEEYIQ[dP]-8-hydroxy-5-(N,N-dimethylsulfonamido)-2-methylquinoline-G phosphate (Y7 Sox-based substrate, kinetic assay); Homo sapiens [Li 2009]
- ATP + EEEPQYEEIPI + -> ADP + EEEPQpYEEIPI; Sulfurisphaera tokodaii [Sueda 2013]
- ATP + enolase -> ADP + ? (serine/threonine kinase activity, and no tyrosine kinase activity); Arabidopsis thaliana [Hirayama 1992]
- ATP + epidermal growth factor receptor -> ADP + phospho-L-tyrosinyl-epidermal growth factor receptor (activated Abl phosphorylates the EGFR primarily on Tyr1173, no activity with the Tyr1173 mutant substrate); Homo sapiens [Tanos 2006]
- ATP + EQEDEPEGDYFEWLE -> ADP + EQEDEPEGDpYFEWLE; Homo sapiens [Burger 2009]
- ATP + eukaryotic translation initiation factor 3, subunit 4 -> ?; Homo sapiens [Amanchy 2008]
- ATP + ewing sarcoma breakpoint region 1 -> ?; Homo sapiens [Amanchy 2008]
- ATP + F peptide -> ADP + phospho-L-tyrosinyl-F peptide (i.e. biotin-Aca-AAAEEIFGEI-NH2); Homo sapiens [Dinh 2007]
- ATP + FUS interacting protein (serine/arginine rich) 1 -> ?; Homo sapiens [Amanchy 2008]
- ATP + FUS/TLS oncogene -> ?; Homo sapiens [Amanchy 2008]
- ATP + FUSE binding protein -> ?; Homo sapiens [Amanchy 2008]
- ATP + FUSE binding protein 2 -> ?; Homo sapiens [Amanchy 2008]
- ATP + GAPEVIYATPGAKKK -> ADP + GAPEVI-phosphotyrosinyl-ATPGAKKK (consensus substrate); Homo sapiens [Deng 2012]
- ATP + GGEAIYAAPFKK -> ADP + GGEAIYAAPFKK phosphate (kinase assay using biotinylated model substrate peptide); Homo sapiens [Xiong 2008]
- ATP + heterogeneous nuclear ribonucleoprotein A3 -> ?; Homo sapiens [Amanchy 2008]
- ATP + heterogeneous nuclear ribonucleoprotein AB -> ?; Homo sapiens [Amanchy 2008]
- ATP + heterogeneous nuclear ribonucleoprotein D-like -> ?; Homo sapiens [Amanchy 2008]
- ATP + heterogeneous nuclear ribonucleoprotein K -> ?; Homo sapiens [Amanchy 2008]
- ATP + histone -> ADP + phosphorylated histone (serine/threonine-specific kinase activity); Homo sapiens [Okano 1995]
- ATP + homeobox prox 1 -> ?; Homo sapiens [Amanchy 2008]
- ATP + IkappaBalpha-L-tyrosine -> ADP + IkappaBalpha-L-tyrosine phosphate (Lck interacts via its SH2 domain with tyrosine-phosphorylated IkappaBalpha); Homo sapiens [Mahabeleshwar 2003a]
- ATP + KVEKIGEGTYGVVYK -> ? + ADP (substrate peptide used in kinase activity assay, derived from p34cdc2); Mus musculus [Lee 2009a]
- ATP + KVEKIGEGTYGVVYK -> ADP + ? (synthetic peptide substrate); Homo sapiens [Backlund 2005]
- ATP + lysozyme-L-tyrosine -> ADP + lysozyme-L-tyrosine phosphate (substrate of Src, low activity with Csk or Chk); Homo sapiens [Ayrapetov 2003]
- ATP + myelin basic protein -> ADP + ?; Homo sapiens [Janji 2000]
- ATP + myelin basic protein -> ADP + phosphorylated myelin basic protein (serine/threonine kinase activity); Homo sapiens [Toshima 1995]
- ATP + myelin basic protein -> ADP + phosphorylated myelin basic protein (serine/threonine-specific kinase activity); Homo sapiens [Okano 1995]
- ATP + myosin light chain -> ADP + ? (serine/threonine kinase activity, and no tyrosine kinase activity); Arabidopsis thaliana [Hirayama 1992]
- ATP + NEFA-interacting nuclear protein -> ?; Homo sapiens [Amanchy 2008]
- ATP + NICE-4 -> ?; Homo sapiens [Amanchy 2008]
- ATP + P1 peptide -> ADP + phospho-L-tyrosinyl-P1 peptide (i.e. biotin-Aca-AAAEEIpYGEI-NH2); Homo sapiens [Dinh 2007]
- ATP + p32-L-tyrosine -> ADP + p32-L-tyrosine phosphate (p32 is a sperm protein); Sus scrofa [Tardif 2003]
- ATP + p34cdc2 -> ADP + phosphorylated p34cdc2 (phosphorylated exclusively on Y15); Homo sapiens [McGowan 1993]
- ATP + PAK1 -> ADP + phospho-L-tyrosinyl-PAK1 (a serine-threonine kinase, phosphorylation at Y153, Y201, and Y285 activates PAK1, no activation of PAK1 mutants Y153F,Y201F,Y285F, mutational analysis of phosphorylation sites,overview); Homo sapiens [Rider 2007]
- ATP + peptide -> ADP + phospho-L-tyrosinyl-peptide (PTKs phosphorylate substrates in a sequence-specific manner, relatively short peptide sequences determine selectivity, substrate specificity analysis using 144 different peptides, overview); Danio rerio [Lemeer 2007]
- ATP + PIKE-A -> ADP + phosphotyrosinyl-PIKE-A (i.e. phosphatidylinositol 3-kinase enhancer-activating Akt, phosphorylation at Y682 and Y774 by fyn, the kinase domain of activated fyn binds to the ArfGAP domain of PIKE-A, reduced activity with Y682F and with Y774F mutant PIKE-A, no activity with Y682F/Y774F mutant PIKE-A); Homo sapiens [Tang 2007]
- ATP + poly(Glu,Tyr) -> ? + ADP (substrate used in the tyrosine kinase asssay); Homo sapiens [Lin 2008a]
- ATP + poly(Glu-Tyr) -> ? + ADP (substrate used in the activity assay); Homo sapiens [Anand 2008]
- ATP + poly(Glu4-Tyr) -> ADP + poly(Glu4-Tyr)-L-tyrosine phosphate; Homo sapiens [Lin 2005a, Nam 2004, Mikkola 2003, Lin 2003, Puder 2005, Lee 2003, Ayrapetov 2003]
- ATP + poly(Glu4-Tyr) -> ADP + poly(Glu4-Tyr)-L-tyrosine phosphate (artificial substrate); Homo sapiens [Lin 2005b]
- ATP + poly-(Tyr-Glu) -> ADP + phospho-poly-(Tyr-Glu) (tyrosine kinase substrate, phosphoryated by Swe1p, Mps1p, Ime2p, and Hrr25p, but not by Ste7p, Rad53p, or Mck1p); Saccharomyces cerevisiae [Zhu 2000]
- ATP + proteasome activator subunit 3 -> ?; Homo sapiens [Amanchy 2008]
- ATP + protein tyrosine -> ADP + protein tyrosine phosphate (protein kinase activity with specificity for tyrosine residues); Homo sapiens [Kawakami 1986]
- ATP + RasGAP SH3-domain binding protein -> ?; Homo sapiens [Amanchy 2008]
- ATP + recombinant GST/beta3 integrin cytoplasmic tail peptide -> ADP + ?; Homo sapiens [Janji 2000]
- ATP + RNA binding motif protein 10 -> ?; Homo sapiens [Amanchy 2008]
- ATP + RNA binding motif protein 4B -> ?; Homo sapiens [Amanchy 2008]
- ATP + S1 peptide -> ADP + phospho-L-tyrosinyl-S1 peptide (i.e. biotin-Aca-AAAEEIYGEI-NH2); Homo sapiens [Dinh 2007]
- ATP + signal transducer and activator of transcription -> ADP + phospho-L-tyrosinyl-signal transducer and activator of transcription; Homo sapiens, Drosophila melanogaster [Monroe 2009, Issigonis 2009]
- ATP + similar to zinc finger CCCH-type domain-containing protein 6 -> ?; Homo sapiens [Amanchy 2008]
- ATP + splicing factor proline/glutamine-rich -> ?; Homo sapiens [Amanchy 2008]
- ATP + splicing factor, arginine/serine-rich9 -> ?; Homo sapiens [Amanchy 2008]
- ATP + Src -> ADP + phospho-L-tyrosinyl Src family kinase (wild-type Src and catalytically inactive mutant Src K295M, terminal Src kinase Csk specifically phosphorylates Src family kinases on a C-terminal Tyr residue, which down-regulates their activities, identification of the docking determinants in Src recognized by the Csk substrate-docking site, Glu510 of Src interacts with Arg283 of Csk in Csk-Src recognition, activity with Src fragments, overview); Homo sapiens [Lee 2006]
- ATP + STAT3 -> ADP + phospho-L-tyrosinyl-STAT3; Homo sapiens [Li 2010a]
- ATP + Tc10/Cdc42 GTPase-activating protein -> ADP + phospho-L-tyrosinyl-Tc10/Cdc42 GTPase-activating protein (physical and functional interaction of Fyn with the brain-enriched Rho GTPase-activating protein Tc10/Cdc42 GTPase-activating protein, i.e. TCGAP, phosphorylation mainly at Tyr406, no activity with TCGAP Y406F mutant, recombinant substrate from mouse and human, overview); Homo sapiens [Liu 2006]
- ATP + thyroid hormone receptor associated protein 3 -> ?; Homo sapiens [Amanchy 2008]
- ATP + TRK-fused gene -> ?; Homo sapiens [Amanchy 2008]
- ATP + Tyr267 of Vav1 -> ADP + phosphorylated Tyr267 of Vav1 (product: isoform c-Abl kinase probably regulates the activity of Rho guanine exchange factor Vav1 by direct phosphorylation at Tyr267 in the Dbl homology domain. The C-terminal SH3-SH2-SH3 domain and proline-rich region of Vav1 are required for its interaction with c-Abl kinase); Homo sapiens [Tong 2013]
- ATP + zinc finger, CCHC domain containing protein 8 -> ?; Homo sapiens [Amanchy 2008]
- denatured enolase + ATP -> phosphorylated denatured enolase + ADP; Gallus gallus [Weijland 1996]
- dynamics of BCR-ABL kinase domain mutations in chronic myeloid leukemia after sequential treatment with multiple tyrosine kinase inhibitors, overview; products: (not stated); Homo sapiens [Cortes 2007]
- gelsolin + ATP -> phospho-tyrosinyl gelsolin + ADP (phosphorylation by PYK2); Homo sapiens [Angelucci 2007]
- paxillin + ATP -> phospho-tyrosinyl paxillin + ADP (phosphorylation at Tyr31 and Tyr118 by Fak); Homo sapiens [Angelucci 2007]
- spleen tyrosine kinase Syk is necessary for E-selectin-induced alpha(L)beta(2) integrin-mediated rolling on intercellular adhesion molecule-1, neutrophil activation pathways, overview; products: (not stated); Mus musculus [Zarbock 2007]
- STAT transcription activator protein + ATP -> phosphorylated STAT transcription activator protein + ADP (phosphorylation by Jak2 at tyrosine residues); Drosophila melanogaster, Mus musculus, Homo sapiens [Wallace 2006]

Cofactors:
- ATP; eukaryota, Homo sapiens, Sus scrofa, Danio rerio, Mus musculus, Saccharomyces cerevisiae, Rattus norvegicus, Drosophila melanogaster, Escherichia coli K-12, Escherichia coli [MacKintosh 1994, Bain 2003, Nore 2003, Chong 2005, Tardif 2003, Xu 2004, Ruschel 2004, Backlund 2005, Hollosy 2004, Tsai 2005, Mikkola 2003, Grossmann 2004, Lamant 2003, Lin 2003, Crosby 2003, Mahabeleshwar 2003a, Mahabeleshwar 2003b, Meyer 2004, Puder 2005, Arnaud 2003, Meyn 2005, Zhu 2000, Merciris 2003, Lee 2003, Ayrapetov 2003]
- ATP; further papers [Kasprzycka 2006, Okutani 2006, Kemble 2006, Shi 2006, Wallace 2006, Hu 2007, Matsui 2007, Angelucci 2007, Nakayama 2006, Zarbock 2007, Jing 2007, Liu 2006, Tanos 2006, Chong 2006, Lee 2006, Rider 2007, Dinh 2007, Ulanova 2007, Gururajan 2007, Beacham 2007, Pereira 2007, Szigligeti 2006, Nagar 2006, Sirvent 2007, Lemeer 2007]
- ATP; further papers [Hantschel 2007, Lacour 2006, Sirvent 2008, Huang 2008, Aubele 2008, Lee 2008a, Ikeda 2008, Williams 2009, Alvarez 2008, Lin 2008a, Amanchy 2008, Coaxum 2009, Jedidi 2009, Wang 2009, de Heer 2008, Pesu 2008, Ghoreschi 2009, Lee 2009b, Walz 2008, Lipka 2008, Burger 2009, Li 2010a, Monroe 2009, Yamaoka 2009, Barua 2009]
- ATP; further papers [Issigonis 2009, Wilks 2008, Vainchenker 2008, Constantinescu 2008]
- ATP (Abl binding structure); Homo sapiens [Tauchi 2006]
- ATP (as MgATP-); Homo sapiens [Lin 2005b]
- ATP (as MgATP-, binding site structure); Homo sapiens [Roskoski 2004]
- ATP (as MgATP2-, binding site structure); Gallus gallus, Rous sarcoma virus [Roskoski 2004]
- ATP (binding lobe structure); Homo sapiens [Lin 2005a]
- ATP (dependent on); eukaryota [Adams 2001]
- ATP (preactivation of the enzyme by incubation in the presence of 8.3 mM ATP and 16.6 mM MgCl2); Homo sapiens [Li 2009]
- ATP (structure-activity-relationship, overview); Homo sapiens [Nam 2004]
- ATP (the binding site is a deep pocket lined by hydrophobic residues, enzyme affinity of v-Fps for ATP is not influenced by phosphorylation of the activation loop); eukaryota [Adams Joseph 2003]

References:
[MacKintosh 1994] MacKintosh, C.; MacKintosh, R.W. Inhibitors of protein kinases and phosphatases (1994), Trends Biochem. Sci., 19, 444-448.
[Weijland 1996] Weijland, A.; Neubauer, G.; Courtneidge, S.A.; Mann, M.; Wierenga, R.K.; Superti-Furga, G. The purification and characterization of the catalytic domain of Src expressed in Schizosaccharomyces pombe. Comparison of unphosphorylated and tyrosine phosphorylated species (1996), Eur. J. Biochem., 240, 756-764.
[Kawakami 1986] Kawakami, T.; Pennington, C.Y.; Robbins, K.C. Isolation and oncogenic potential of a novel human src-like gene (1986), Mol. Cell. Biol., 6, 4195-4201.
[Adams Joseph 2003] Adams Joseph, A. Activation loop phosphorylation and catalysis in protein kinases: is there functional evidence for the autoinhibitor model? (2003), Biochemistry, 42, 601-607.
[Adams 2001] Adams, J.A. Kinetic and catalytic mechanisms of protein kinases (2001), Chem. Rev., 101, 2271-2290.
[Janji 2000] Janji, B.; Melchior, C.; Vallar, L.; Kieffer, N. Cloning of an isoform of integrin-linked kinase (ILK) that is upregulated in HT-144 melanoma cells following TGF-beta1 stimulation (2000), Oncogene, 19, 3069-3077.
[Hirayama 1992] Hirayama, T.; Oka, A. Novel protein kinase of Arabidopsis thaliana (APK1) that phosphorylates tyrosine, serine and threonine (1992), Plant Mol. Biol., 20, 653-662.
[Okano 1995] Okano, I.; Hiraoka, J.; Otera, H.; Nunoue, K.; Ohashi, K.; Iwashita, S.; Hirai, M.; Mizuno, K. Identification and characterization of a novel family of serine/threonine kinases containing two N-terminal LIM motifs (1995), J. Biol. Chem., 270, 31321-31330.
[Toshima 1995] Toshima, J.; Ohashi, K.; Okano, I.; Nunoue, K.; Kishioka, M.; Kuma, K.; Miyata, T.; Hirai, M.; Baba, T.; Mizuno, K. Identification and characterization of a novel protein kinase, TESK1, specifically expressed in testicular germ cells (1995), J. Biol. Chem., 270, 31331-31337.
[Toshima 2001] Toshima, J.; Toshima, J.Y.; Takeuchi, K.; Mori, R.; Mizuno, K. Cofilin phosphorylation and actin reorganization activities of testicular protein kinase 2 and its predominant expression in testicular Sertoli cells (2001), J. Biol. Chem., 276, 31449-31458.
[Watanabe 1995] Watanabe, N.; Broome, M.; Hunter, T. Regulation of the human WEE1Hu CDK tyrosine 15-kinase during the cell cycle (1995), EMBO J., 14, 1878-1891.
[Mueller 1995] Mueller, P.R.; Coleman, T.R.; Dunphy, W.G. Cell cycle regulation of a Xenopus Wee1-like kinase (1995), Mol. Biol. Cell, 6, 119-134.
[Campbell 1995] Campbell, S.D.; Sprenger, F.; Edgar, B.A.; O'Farrell, P.H. Drosophila Wee1 kinase rescues fission yeast from mitotic catastrophe and phosphorylates Drosophila Cdc2 in vitro (1995), Mol. Biol. Cell, 6, 1333-1347.
[McGowan 1993] McGowan, C.H.; Russell, P. Human Wee1 kinase inhibits cell division by phosphorylating p34cdc2 exclusively on Tyr15 (1993), EMBO J., 12, 75-85.
[Roskoski 2004] Roskoski, R.Jr. Src protein-tyrosine kinase structure and regulation (2004), Biochem. Biophys. Res. Commun., 324, 1155-1164.
[Bain 2003] Bain, J.; McLauchlan, H.; Elliott, M.; Cohen, P. The specificities of protein kinase inhibitors: an update (2003), Biochem. J., 371, 199-204.
[Lin 2005a] Lin, X.; Ayrapetov, M.K.; Lee, S.; Parang, K.; Sun, G. Probing the communication between the regulatory and catalytic domains of a protein tyrosine kinase, Csk (2005), Biochemistry, 44, 1561-1567.
[Nore 2003] Nore, B.F.; Mattsson, P.T.; Antonsson, P.; Backesjo, C.M.; Westlund, A.; Lennartsson, J.; Hansson, H.; Low, P.; Ronnstrand, L.; Smith, C.I. Identification of phosphorylation sites within the SH3 domains of Tec family tyrosine kinases (2003), Biochim. Biophys. Acta, 1645, 123-132.
[Chong 2005] Chong, Y.P.; Ia, K.K.; Mulhern, T.D.; Cheng, H.C. Endogenous and synthetic inhibitors of the Src-family protein tyrosine kinases (2005), Biochim. Biophys. Acta, 1754, 210-220.
[Tardif 2003] Tardif, S.; Dube, C.; Bailey, J.L. Porcine sperm capacitation and tyrosine kinase activity are dependent on bicarbonate and calcium but protein tyrosine phosphorylation is only associated with calcium (2003), Biol. Reprod., 68, 207-213.
[Nam 2004] Nam, N.H.; Lee, S.; Ye, G.; Sun, G.; Parang, K. ATP-phosphopeptide conjugates as inhibitors of Src tyrosine kinases (2004), Bioorg. Med. Chem., 12, 5753-5766.
[Xu 2004] Xu, J.; Sun, L.; Ghosh, I.; Xu, M.Q. Western blot analysis of Src kinase assays using peptide substrates ligated to a carrier protein (2004), Biotechniques, 36; 976-978, 980-971.
[Lin 2005b] Lin, X.; Ayrapetov, M.K.; Sun, G. Characterization of the interactions between the active site of a protein tyrosine kinase and a divalent metal activator (2005), BMC Biochem., 6, 25.
[Ruschel 2004] Ruschel, A.; Ullrich, A. Protein tyrosine kinase Syk modulates EGFR signalling in human mammary epithelial cells (2004), Cell. Signal., 16, 1249-1261.
[Backlund 2005] Backlund, M.; Ingelman-Sundberg, M. Regulation of aryl hydrocarbon receptor signal transduction by protein tyrosine kinases (2005), Cell. Signal., 17, 39-48.
[Hollosy 2004] Hollosy, F.; Keri, G. Plant-derived protein tyrosine kinase inhibitors as anticancer agents (2004), Curr. Med. Chem. Anticancer Agents, 4, 173-197.
[Tsai 2005] Tsai, W.B.; Zhang, X.; Sharma, D.; Wu, W.; Kinsey, W.H. Role of Yes kinase during early zebrafish development (2005), Dev. Biol., 277, 129-141.
[Mikkola 2003] Mikkola, E.T.; Bergman, M. Conserved hydrophobicity in the SH2-kinase linker is required for catalytic activity of Csk and CHK (2003), FEBS Lett., 544, 11-14.
[Grossmann 2004] Grossmann, A.H.; Kolibaba, K.S.; Willis, S.G.; Corbin, A.S.; Langdon, W.S.; Deininger, M.W.; Druker, B.J. Catalytic domains of tyrosine kinases determine the phosphorylation sites within c-Cbl (2004), FEBS Lett., 577, 555-562.
[Lamant 2003] Lamant, L.; Gascoyne, R.D.; Duplantier, M.M.; Armstrong, F.; Raghab, A.; Chhanabhai, M.; Rajcan-Separovic, E.; Raghab, J.; Delsol, G.; Espinos, E. Non-muscle myosin heavy chain (MYH9): a new partner fused to ALK in anaplastic large cell lymphoma (2003), Genes Chromosomes Cancer, 37, 427-432.
[Lin 2003] Lin, X.; Lee, S.; Sun, G. Functions of the activation loop in Csk protein-tyrosine kinase (2003), J. Biol. Chem., 278, 24072-24077.
[Crosby 2003] Crosby, D.; Poole, A.W. Physical and functional interaction between protein kinase C delta and Fyn tyrosine kinase in human platelets (2003), J. Biol. Chem., 278, 24533-24541.
[Mahabeleshwar 2003a] Mahabeleshwar, G.H.; Kundu, G.C. Tyrosine kinase p56lck regulates cell motility and nuclear factor kappaB-mediated secretion of urokinase type plasminogen activator through tyrosine phosphorylation of IkappaBalpha following hypoxia/reoxygenation (2003), J. Biol. Chem., 278, 52598-52612.
[Mahabeleshwar 2003b] Mahabeleshwar, G.H.; Kundu, G.C. Syk, a protein-tyrosine kinase, suppresses the cell motility and nuclear factor kappa B-mediated secretion of urokinase type plasminogen activator by inhibiting the phosphatidylinositol 3'-kinase activity in breast cancer cells (2003), J. Biol. Chem., 278, 6209-6221.
[Meyer 2004] Meyer, A.N.; Gastwirt, R.F.; Schlaepfer, D.D.; Donoghue, D.J. The cytoplasmic tyrosine kinase Pyk2 as a novel effector of fibroblast growth factor receptor 3 activation (2004), J. Biol. Chem., 279, 28450-28457.
[Puder 2005] Puder, C.; Wagner, K.; Vettermann, R.; Hauptmann, R.; Potterat, O. Terphenylquinone inhibitors of the Src protein tyrosine kinase from Stilbella sp (2005), J. Nat. Prod., 68, 323-326.
[Arnaud 2003] Arnaud, L.; Ballif, B.A.; Cooper, J.A. Regulation of protein tyrosine kinase signaling by substrate degradation during brain development (2003), Mol. Cell. Biol., 23, 9293-9302.
[Meyn 2005] Meyn, M.A., 3rd; Schreiner, S.J.; Dumitrescu, T.P.; Nau, G.J.; Smithgall, T.E. Src family kinase activity is required for murine embryonic stem cell growth and differentiation (2005), Mol. Pharmacol., 68, 1320-1330.
[Zhu 2000] Zhu, H.; Klemic, J.F.; Chang, S.; Bertone, P.; Casamayor, A.; Klemic, K.G.; Smith, D.; Gerstein, M.; Reed, M.A.; Snyder, M. Analysis of yeast protein kinases using protein chips (2000), Nat. Genet., 26, 283-289.
[Merciris 2003] Merciris, P.; Claussen, W.J.; Joiner, C.H.; Giraud, F. Regulation of K-Cl cotransport by Syk and Src protein tyrosine kinases in deoxygenated sickle cells (2003), Pflugers Arch., 446, 232-238.
[Lee 2003] Lee, S.; Lin, X.; Nam, N.H.; Parang, K.; Sun, G. Determination of the substrate-docking site of protein tyrosine kinase C-terminal Src kinase (2003), Proc. Natl. Acad. Sci. USA, 100, 14707-14712.
[Ayrapetov 2003] Ayrapetov, M.K.; Lee, S.; Sun, G. Expression, purification, and biochemical characterization of Chk, a soluble protein tyrosine kinase (2003), Protein Expr. Purif., 29, 148-155.
[Kasprzycka 2006] Kasprzycka, M.; Majewski, M.; Wang, Z.J.; Ptasznik, A.; Wysocka, M.; Zhang, Q.; Marzec, M.; Gimotty, P.; Crompton, M.R.; Wasik, M.A. Expression and oncogenic role of Brk (PTK6/Sik) protein tyrosine kinase in lymphocytes (2006), Am. J. Pathol., 168, 1631-1641.
[Okutani 2006] Okutani, D.; Lodyga, M.; Han, B.; Liu, M. Src protein tyrosine kinase family and acute inflammatory responses (2006), Am. J. Physiol. Lung Cell Mol. Physiol., 291, L129-L141.
[Kemble 2006] Kemble, D.J.; Wang, Y.H.; Sun, G. Bacterial expression and characterization of catalytic loop mutants of SRC protein tyrosine kinase (2006), Biochemistry, 45, 14749-14754.
[Shi 2006] Shi, Y.; Tohyama, Y.; Kadono, T.; He, J.; Shahjahan Miah, S.M.; Hazama, R.; Tanaka, C.; Tohyama, K.; Yamamura, H. Protein-tyrosine kinase Syk is required for pathogen engulfment in complement-mediated phagocytosis (2006), Blood, 107, 4554-4562.
[Cortes 2007] Cortes, J.; Jabbour, E.; Kantarjian, H.; Yin, C.C.; Shan, J.; Obrien, S.; Garcia-Manero, G.; Giles, F.; Breeden, M.; Reeves, N.; Wierda, W.G.; Jones, D. Dynamics of BCR-ABL kinase domain mutations in chronic myeloid leukemia after sequential treatment with multiple tyrosine kinase inhibitors (2007), Blood, 110, 4005-4011.
[Wallace 2006] Wallace, T.A.; Sayeski, P.P. Jak2 tyrosine kinase: a mediator of both housekeeping and ligand-dependent gene expression? (2006), Cell Biochem. Biophys., 44, 213-222.
[Tang 2007] Tang, X.; Feng, Y.; Ye, K. Src-family tyrosine kinase fyn phosphorylates phosphatidylinositol 3-kinase enhancer-activating Akt, preventing its apoptotic cleavage and promoting cell survival (2007), Cell Death Differ., 14, 368-377.
[Hu 2007] Hu, X.; Dang, Y.; Tenney, K.; Crews, P.; Tsai, C.W.; Sixt, K.M.; Cole, P.A.; Liu, J.O. Regulation of c-Src nonreceptor tyrosine kinase activity by bengamide A through inhibition of methionine aminopeptidases (2007), Chem. Biol., 14, 764-774.
[Matsui 2007] Matsui, A.; Okigaki, M.; Amano, K.; Adachi, Y.; Jin, D.; Takai, S.; Yamashita, T.; Kawashima, S.; Kurihara, T.; Miyazaki, M.; Tateishi, K.; Matsunaga, S.; Katsume, A.; Honshou, S.; Takahashi, T.; Matoba, S.; Kusaba, T.; Tatsumi, T.; Matsubara, H. Central role of calcium-dependent tyrosine kinase PYK2 in endothelial nitric oxide synthase-mediated angiogenic response and vascular function (2007), Circulation, 116, 1041-1051.
[Angelucci 2007] Angelucci, A.; Bologna, M. Targeting vascular cell migration as a strategy for blocking angiogenesis: the central role of focal adhesion protein tyrosine kinase family (2007), Curr. Pharm. Des., 13, 2129-2145.
[Nakayama 2006] Nakayama, Y.; Kawana, A.; Igarashi, A.; Yamaguchi, N. Involvement of the N-terminal unique domain of Chk tyrosine kinase in Chk-induced tyrosine phosphorylation in the nucleus (2006), Exp. Cell Res., 312, 2252-2263.
[Zarbock 2007] Zarbock, A.; Lowell, C.A.; Ley, K. Spleen tyrosine kinase Syk is necessary for E-selectin-induced alpha(L)beta(2) integrin-mediated rolling on intercellular adhesion molecule-1 (2007), Immunity, 26, 773-783.
[Tauchi 2006] Tauchi, T.; Ohyashiki, K. The second generation of BCR-ABL tyrosine kinase inhibitors (2006), Int. J. Hematol., 83, 294-300.
[Jing 2007] Jing, Y.; Wang, M.; Tang, W.; Qi, T.; Gu, C.; Hao, S.; Zeng, X. c-Abl tyrosine kinase activates p21 transcription via interaction with p53 (2007), J. Biochem., 141, 621-626.
[Liu 2006] Liu, H.; Nakazawa, T.; Tezuka, T.; Yamamoto, T. Physical and functional interaction of Fyn tyrosine kinase with a brain-enriched Rho GTPase-activating protein TCGAP (2006), J. Biol. Chem., 281, 23611-23619.
[Tanos 2006] Tanos, B.; Pendergast, A.M. Abl tyrosine kinase regulates endocytosis of the epidermal growth factor receptor (2006), J. Biol. Chem., 281, 32714-32723.
[Chong 2006] Chong, Y.P.; Chan, A.S.; Chan, K.C.; Williamson, N.A.; Lerner, E.C.; Smithgall, T.E.; Bjorge, J.D.; Fujita, D.J.; Purcell, A.W.; Scholz, G.; Mulhern, T.D.; Cheng, H.C. C-terminal Src kinase-homologous kinase (CHK), a unique inhibitor inactivating multiple active conformations of Src family tyrosine kinases (2006), J. Biol. Chem., 281, 32988-32999.
[Lee 2006] Lee, S.; Ayrapetov, M.K.; Kemble, D.J.; Parang, K.; Sun, G. Docking-based substrate recognition by the catalytic domain of a protein tyrosine kinase, C-terminal Src kinase (Csk) (2006), J. Biol. Chem., 281, 8183-8189.
[Rider 2007] Rider, L.; Shatrova, A.; Feener, E.P.; Webb, L.; Diakonova, M. JAK2 tyrosine kinase phosphorylates PAK1 and regulates PAK1 activity and functions (2007), J. Biol. Chem., 282, 30985-30996.
[Dinh 2007] Dinh, M.; Grunberger, D.; Ho, H.; Tsing, S.Y.; Shaw, D.; Lee, S.; Barnett, J.; Hill, R.J.; Swinney, D.C.; Bradshaw, J.M. Activation mechanism and steady state kinetics of Brutons tyrosine kinase (2007), J. Biol. Chem., 282, 8768-8776.
[Ulanova 2007] Ulanova, M.; Asfaha, S.; Stenton, G.; Lint, A.; Gilbertson, D.; Schreiber, A.; Befus, D. Involvement of Syk protein tyrosine kinase in LPS-induced responses in macrophages (2007), J. Endotoxin Res., 13, 117-125.
[Gururajan 2007] Gururajan, M.; Dasu, T.; Shahidain, S.; Jennings, C.D.; Robertson, D.A.; Rangnekar, V.M.; Bondada, S. Spleen tyrosine kinase (Syk), a novel target of curcumin, is required for B lymphoma growth (2007), J. Immunol., 178, 111-121.
[Beacham 2007] Beacham, D.; Ahn, M.; Catterall, W.A.; Scheuer, T. Sites and molecular mechanisms of modulation of Na(V)1.2 channels by Fyn tyrosine kinase (2007), J. Neurosci., 27, 11543-11551.
[Pereira 2007] Pereira, D.B.; Chao, M.V. The tyrosine kinase Fyn determines the localization of TrkB receptors in lipid rafts (2007), J. Neurosci., 27, 4859-4869.
[Szigligeti 2006] Szigligeti, P.; Neumeier, L.; Duke, E.; Chougnet, C.; Takimoto, K.; Lee, S.M.; Filipovich, A.H.; Conforti, L. Signalling during hypoxia in human T lymphocytes - critical role of the src protein tyrosine kinase p56Lck in the O2 sensitivity of Kv1.3 channels (2006), J. Physiol., 573, 357-370.
[Nagar 2006] Nagar, B.; Hantschel, O.; Seeliger, M.; Davies, J.M.; Weis, W.I.; Superti-Furga, G.; Kuriyan, J. Organization of the SH3-SH2 unit in active and inactive forms of the c-Abl tyrosine kinase (2006), Mol. Cell, 21, 787-798.
[Sirvent 2007] Sirvent, A.; Boureux, A.; Simon, V.; Leroy, C.; Roche, S. The tyrosine kinase Abl is required for Src-transforming activity in mouse fibroblasts and human breast cancer cells (2007), Oncogene, 26, 7313-7323.
[Lemeer 2007] Lemeer, S.; Jopling, C.; Naji, F.; Ruijtenbeek, R.; Slijper, M.; Heck, A.J.; den Hertog, J. Protein-tyrosine kinase activity profiling in knock down zebrafish embryos (2007), PLoS ONE, 7, 581.
[Hantschel 2007] Hantschel, O.; Rix, U.; Schmidt, U.; Buerckstuemmer, T.; Kneidinger, M.; Schuetze, G.; Colinge, J.; Bennett, K.L.; Ellmeier, W.; Valent, P.; Superti-Furga, G. The Btk tyrosine kinase is a major target of the Bcr-Abl inhibitor dasatinib (2007), Proc. Natl. Acad. Sci. USA, 104, 13283-13288.
[Lacour 2006] Lacour, S.; Doublet, P.; Obadia, B.; Cozzone, A.J.; Grangeasse, C. A novel role for protein-tyrosine kinase Etk from Escherichia coli K-12 related to polymyxin resistance (2006), Res. Microbiol., 157, 637-641.
[Li 2009] Li, M.; Luraghi, P.; Amour, A.; Qian, X.D.; Carter, P.S.; Clark, C.J.; Deakin, A.; Denyer, J.; Hobbs, C.I.; Surby, M.; Patel, V.K.; Schaefer, E.M. Kinetic assay for characterization of spleen tyrosine kinase activity and inhibition with recombinant kinase and crude cell lysates (2009), Anal. Biochem., 384, 56-67.
[Xiong 2008] Xiong, X.; Cui, P.; Hossain, S.; Xu, R.; Warner, B.; Guo, X.; An, X.; Debnath, A.K.; Cowburn, D.; Kotula, L. Allosteric inhibition of the nonMyristoylated c-Abl tyrosine kinase by phosphopeptides derived from Abi1/Hssh3bp1 (2008), Biochim. Biophys. Acta, 1783, 737-747.
[Sirvent 2008] Sirvent, A.; Benistant, C.; Roche, S. Cytoplasmic signalling by the c-Abl tyrosine kinase in normal and cancer cells (2008), Biol. Cell., 100, 617-631.
[Huang 2008] Huang, Y.; Comiskey, E.O.; Dupree, R.S.; Li, S.; Koleske, A.J.; Burkhardt, J.K. The c-Abl tyrosine kinase regulates actin remodeling at the immune synapse (2008), Blood, 112, 111-119.
[Aubele 2008] Aubele, M.; Walch, A.K.; Ludyga, N.; Braselmann, H.; Atkinson, M.J.; Luber, B.; Auer, G.; Tapio, S.; Cooke, T.; Bartlett, J.M. Prognostic value of protein tyrosine kinase 6 (PTK6) for long-term survival of breast cancer patients (2008), Br. J. Cancer, 99, 1089-1095.
[Lee 2008a] Lee, D.C.; Zheng, J.; She, Y.M.; Jia, Z. Structure of Escherichia coli tyrosine kinase Etk reveals a novel activation mechanism (2008), EMBO J., 27, 1758-1766.
[Ikeda 2008] Ikeda, K.; Nakayama, Y.; Togashi, Y.; Obata, Y.; Kuga, T.; Kasahara, K.; Fukumoto, Y.; Yamaguchi, N. Nuclear localization of Lyn tyrosine kinase mediated by inhibition of its kinase activity (2008), Exp. Cell Res., 314, 3392-3404.
[Lee 2009a] Lee, Y.G.; Chain, B.M.; Cho, J.Y. Distinct role of spleen tyrosine kinase in the early phosphorylation of inhibitor of kappaBalpha via activation of the phosphoinositide-3-kinase and Akt pathways (2009), Int. J. Biochem. Cell Biol., 41, 811-821.
[Williams 2009] Williams, N.K.; Lucet, I.S.; Klinken, S.P.; Ingley, E.; Rossjohn, J. Crystal structures of the Lyn protein tyrosine kinase domain in its apo- and inhibitor-bound state (2009), J. Biol. Chem., 284, 284-291.
[Alvarez 2008] Alvarez, S.E.; Seguin, L.R.; Villarreal, R.S.; Nahmias, C.; Ciuffo, G.M. Involvement of c-Src tyrosine kinase in SHP-1 phosphatase activation by Ang II AT2 receptors in rat fetal tissues (2008), J. Cell. Biochem., 105, 703-711.
[Anand 2008] Anand, A.R.; Cucchiarini, M.; Terwilliger, E.F.; Ganju, R.K. The tyrosine kinase Pyk2 mediates lipopolysaccharide-induced IL-8 expression in human endothelial cells (2008), J. Immunol., 180, 5636-5644.
[Lin 2008a] Lin, L.G.; Xie, H.; Li, H.L.; Tong, L.J.; Tang, C.P.; Ke, C.Q.; Liu, Q.F.; Lin, L.P.; Geng, M.Y.; Jiang, H.; Zhao, W.M.; Ding, J.; Ye, Y. Naturally occurring homoisoflavonoids function as potent protein tyrosine kinase inhibitors by c-Src-based high-throughput screening (2008), J. Med. Chem., 51, 4419-4429.
[Amanchy 2008] Amanchy, R.; Zhong, J.; Molina, H.; Chaerkady, R.; Iwahori, A.; Kalume, D.E.; Gr?nborg, M.; Joore, J.; Cope, L.; Pandey, A. Identification of c-Src tyrosine kinase substrates using mass spectrometry and peptide microarrays (2008), J. Proteome Res., 7, 3900-3910.
[Coaxum 2009] Coaxum, S.D.; Garnovskaya, M.N.; Gooz, M.; Baldys, A.; Raymond, J.R. Epidermal growth factor activates Na(+/)H(+) exchanger in podocytes through a mechanism that involves Janus kinase and calmodulin (2009), Biochim. Biophys. Acta, 1793, 1174-1181.
[Jedidi 2009] Jedidi, A.; Marty, C.; Oligo, C.; Jeanson-Leh, L.; Ribeil, J.A.; Casadevall, N.; Galy, A.; Vainchenker, W.; Villeval, J.L. Selective reduction of JAK2V617F-dependent cell growth by siRNA/shRNA and its reversal by cytokines (2009), Blood, 114, 1842-1851.
[Wang 2009] Wang, Y.; Fiskus, W.; Chong, D.G.; Buckley, K.M.; Natarajan, K.; Rao, R.; Joshi, A.; Balusu, R.; Koul, S.; Chen, J.; Savoie, A.; Ustun, C.; Jillella, A.P.; Atadja, P.; Levine, R.L.; Bhalla, K.N. Cotreatment with panobinostat and JAK2 inhibitor TG101209 attenuates JAK2V617F levels and signaling and exerts synergistic cytotoxic effects against human myeloproliferative neoplastic cells (2009), Blood, 114, 5024-5033.
[de Heer 2008] de Heer, P.; Koudijs, M.M.; van de Velde, C.J.; Aalbers, R.I.; Tollenaar, R.A.; Putter, H.; Morreau, J.; van de Water, B.; Kuppen, P.J. Combined expression of the non-receptor protein tyrosine kinases FAK and Src in primary colorectal cancer is associated with tumor recurrence and metastasis formation (2008), Eur. J. Surg. Oncol., 34, 1253-1261.
[Pesu 2008] Pesu, M.; Laurence, A.; Kishore, N.; Zwillich, S.H.; Chan, G.; O‘Shea, J.J. Therapeutic targeting of Janus kinases (2008), Immunol. Rev., 223, 132-142.
[Ghoreschi 2009] Ghoreschi, K.; Laurence, A.; OShea, J.J. Janus kinases in immune cell signaling (2009), Immunol. Rev., 228, 273-287.
[Lee 2009b] Lee, W.H.; Liu, F.H.; Lin, J.Y.; Huang, S.Y.; Lin, H.; Liao, W.J.; Huang, H.M. JAK pathway induction of c-Myc critical to IL-5 stimulation of cell proliferation and inhibition of apoptosis (2009), J. Cell. Biochem., 106, 929-936.
[Walz 2008] Walz, C.; Cross, N.C.; Van Etten, R.A.; Reiter, A. Comparison of mutated ABL1 and JAK2 as oncogenes and drug targets in myeloproliferative disorders (2008), Leukemia, 22, 1320-1334.
[Lipka 2008] Lipka, D.B.; Hoffmann, L.S.; Heidel, F.; Markova, B.; Blum, M.C.; Breitenbuecher, F.; Kasper, S.; Kindler, T.; Levine, R.L.; Huber, C.; Fischer, T. LS104, a non-ATP-competitive small-molecule inhibitor of JAK2, is potently inducing apoptosis in JAK2V617F-positive cells (2008), Mol. Cancer Ther., 7, 1176-1184.
[Burger 2009] Burger, R.; Le Gouill, S.; Tai, Y.T.; Shringarpure, R.; Tassone, P.; Neri, P.; Podar, K.; Catley, L.; Hideshima, T.; Chauhan, D.; Caulder, E.; Neilan, C.L.; Vaddi, K.; Li, J.; Gramatzki, M.; Fridman, J.S.; Anderson, K.C. Janus kinase inhibitor INCB20 has antiproliferative and apoptotic effects on human myeloma cells in vitro and in vivo (2009), Mol. Cancer Ther., 8, 26-35.
[Li 2010a] Li, J.; Favata, M.; Kelley, J.A.; Caulder, E.; Thomas, B.; Wen, X.; Sparks, R.B.; Arvanitis, A.; Rogers, J.D.; Combs, A.P.; Vaddi, K.; Solomon, K.A.; Scherle, P.A.; Newton, R.; Fridman, J.S. INCB16562, a JAK1/2 selective inhibitor, is efficacious against multiple myeloma cells and reverses the protective effects of cytokine and stromal cell support (2010), Neoplasia, 12, 28-38.
[Monroe 2009] Monroe, R.K.; Halvorsen, S.W. Environmental toxicants inhibit neuronal Jak tyrosine kinase by mitochondrial disruption (2009), Neurotoxicology, 30, 589-598.
[Yamaoka 2009] Yamaoka, K.; Tanaka, Y. Jak inhibitor: possibility and mechanism as a new disease modifying anti-rheumatic drug (2009), Nihon Rinsho Meneki Gakkai Kaishi, 32, 85-91.
[Barua 2009] Barua, D.; Faeder, J.R.; Haugh, J.M. A bipolar clamp mechanism for activation of Jak-family protein tyrosine kinases (2009), PLoS Comput. Biol., 5, e1000364.
[Issigonis 2009] Issigonis, M.; Tulina, N.; de Cuevas, M.; Brawley, C.; Sandler, L.; Matunis, E. JAK-STAT signal inhibition regulates competition in the Drosophila testis stem cell niche (2009), Science, 326, 153-156.
[Wilks 2008] Wilks, A.F. The JAK kinases: not just another kinase drug discovery target (2008), Semin. Cell Dev. Biol., 19, 319-328.
[Vainchenker 2008] Vainchenker, W.; Dusa, A.; Constantinescu, S.N. JAKs in pathology: role of Janus kinases in hematopoietic malignancies and immunodeficiencies (2008), Semin. Cell Dev. Biol., 19, 385-393.
[Constantinescu 2008] Constantinescu, S.N.; Girardot, M.; Pecquet, C. Mining for JAK-STAT mutations in cancer (2008), Trends Biochem. Sci., 33, 122-131.
[Deng 2012] Deng, Y.; Couch, B.; Koleske, A.; Turk, B. A Peptide photoaffinity probe specific for the active conformation of the Abl tyrosine kinase (2012), ChemBioChem, 13, 2510-2512.
[Tong 2013] Tong, H.; Zhao, B.; Shi, H.; Ba, X.; Wang, X.; Jiang, Y.; Zeng, X. c-Abl tyrosine kinase plays a critical role in beta2 integrin-dependent neutrophil migration by regulating Vav1 activity (2013), J. Leukoc. Biol., 93, 611-622.
[Sueda 2013] Sueda, S.; Shinboku, Y.; Kusaba, T. An SH2 domain-based tyrosine kinase assay using biotin ligase modified with a terbium(III) complex (2013), Anal. Sci., 29, 491-497.
[Aleem 2015] Aleem, S.U.; Craddock, B.P.; Miller, W.T. Constitutive activity in an ancestral form of Abl tyrosine kinase (2015), PLoS ONE, 10, e0131062.